A compound

Properties
  Formula: C16H19N3O2
  Exact mass: 285.1477
  Mol weight: 285.34

The compound described above: Cynometrine
KEGG compound C10587

Cross-references
  CAS: 50656-83-2
  PubChem: 12770
  KNApSAcK: C00002332
  NIKKAJI: J534.222H
